MNXR112762: dTDP-2-deoxy-beta-L-fucose:aclacinomycin-T 2-deoxy-alpha-L-fucosyltransferase

Reaction: aclacinomycin S (MNXM10560) + dTDP (MNXM152) + H(+) (MNXM1) = aclacinomycin T (MNXM10561) + dTDP-2-deoxy-beta-L-fucose (MNXM17437)
Mass and charge balanced.
Compounds:
- aclacinomycin S (MNXM10560; chebi:78303), C36H45NO13, charge 0, SMILES CC[C@@]1(O)C[C@H](O[C@H]2C[C@H]([NH+](C)C)[C@H](O[C@H]3C[C@H](O)[C@H](O)[C@H](C)O3)[C@H](C)O2)C2=C(C=C3C(=O)C4=C(C(=O)C3=C2[O-])C(O)=CC=C4)[C@H]1C(=O)OC
- dTDP (MNXM152; chebi:58369), C10H13N2O11P2, charge -3, SMILES CC1=CN([C@H]2C[C@H](O)[C@@H](COP(=O)([O-])OP(=O)([O-])[O-])O2)C(=O)NC1=O
- H(+) (MNXM1; mnx:PROTON), H, charge 1, SMILES [H+]
- aclacinomycin T (MNXM10561; chebi:77979), C30H35NO10, charge 0, SMILES CC[C@@]1(O)C[C@H](O[C@H]2C[C@H]([NH+](C)C)[C@H](O)[C@H](C)O2)C2=C(C=C3C(=O)C4=C(C(=O)C3=C2[O-])C(O)=CC=C4)[C@H]1C(=O)OC
- dTDP-2-deoxy-beta-L-fucose (MNXM17437; chebi:78302), C16H24N2O14P2, charge -2, SMILES CC1=CN([C@H]2C[C@H](O)[C@@H](COP(=O)([O-])OP(=O)([O-])O[C@@H]3C[C@H](O)[C@H](O)[C@H](C)O3)O2)C(=O)NC1=O
EC numbers: 2.4.1.-; 2.4.1.327 (aclacinomycin-T 2-deoxy-L-fucose transferase)

The same reaction in each source database:
- KEGG R09332 (dTDP-2-deoxy-beta-L-fucose:aclacinomycin-T 2-deoxy-alpha-L-fucosyltransferase): Aclacinomycin T + dTDP-2-deoxy-beta-L-fucose <=> Aclacinomycin S + dTDP
- MetaCyc RXN-14852: aclacinomycin T + dTDP-2-deoxy-beta-L-fucose => aclacinomycin S + dTDP + H+
- Rhea 41568: dTDP-2-deoxy-beta-L-fucose + aclacinomycin T = aclacinomycin S + dTDP + H(+)
- ModelSEED rxn16173 (dTDP-L-2-deoxyfucose:aclacinomycin-T L-2-deoxyfucosyltransferase; R09332): Aclacinomycin T + dTDP-L-2-deoxyfucose = dTDP + Aclacinomycin S
